Ethylene Dibromide
organism not stated, Comparative Toxicogenomics Database, MeSH D015946

Ethylene Dibromide results in increased mutagenesis of gene:
- TP53 (PMID 14715658)
